Regulator: TNIK
Type: protein
Organism: Homo sapiens
Identifier: Q9UKE5
Protein name: TRAF2 and NCK-interacting protein kinase

Targets:
- TNIK up-regulates the activity of GSN by phosphorylation. PMID 18701680
- TNIK up-regulates the activity of NF2 by phosphorylation at Thr272, Ser315, Thr576, Ser13. PMID 33495197
- TNIK up-regulates TCF7L2 by phosphorylation at Ser177. PMID 20530691
- TNIK down-regulates the activity of SMAD1 by phosphorylation at Thr322. PMID 21690388